RRS1-DT (Homo sapiens): relations recorded in Comparative Toxicogenomics Database

RRS1-DT is affected by 17beta-hydroxy-5alpha-androstan-3-one [PMID 29581250]; benzo[a]pyrene [PMID 32234424].